Organism: Homo sapiens
Source: CORUM
Cell line: Peripheral blood mononuclear cells from patients
Purification: coimmunoprecipitation; fluorescence microscopy
Reference: PMID 21569005

Subunits (4):
- CD38 (CD38 molecule): ADP-ribosyl cyclase/cyclic ADP-ribose hydrolase 1
- CD44 (CD44 molecule (IN blood group)): CD44 antigen
- ITGA4 (integrin subunit alpha 4): Integrin alpha-4
- MMP9 (matrix metallopeptidase 9): Matrix metalloproteinase-9

Complex: CD38-CD44-ITGA4-MMP9 complex
Synonyms: CD38-CD49d-CD44-MMP9 complex
Disease: It was shown that ITGA4 (CD49d), CD44 and MMP9 co-immunoprecipitate with CD38 in chronic lymphocytic leukaemia (CLL) cells.
